Ortholog: (N-Acetylneuraminyl)-galactosylglucosylceramide N-acetylgalactosaminyltransferase
KEGG ortholog K00725
Symbol: B4GALNT1, GALGT
EC: 2.4.1.92

## Reactions catalysed
* UDP-N-acetyl-D-galactosamine + Lactosylceramide <=> UDP + GA2 (R05938)
* UDP-N-acetyl-D-galactosamine + GM3 <=> UDP + GM2 (R05939)
* UDP-N-acetyl-D-galactosamine + GD3 <=> UDP + GD2 (R05946)
* UDP-N-acetyl-D-galactosamine + GT3 <=> UDP + GT2 (R05952)
* UDP-N-acetyl-D-galactosamine + Lactosylceramide sulfate <=> UDP + Gangliotriaosylceramide-II3 sulfate (R12962)

## Pathways
* Sphingolipid metabolism (map00600)
* Glycosphingolipid biosynthesis - ganglio series (map00604)
* Metabolic pathways (map01100)

## Diseases
* Hereditary spastic paraplegia (H00266)

## Functional classification
* KEGG Orthology (KO) > Brite Hierarchies > Protein families: metabolism > Glycosyltransferases
* Enzymes > 2. Transferases > 2.4  Glycosyltransferases > 2.4.1  Hexosyltransferases > 2.4.1.92  (N-acetylneuraminyl)-galactosylglucosylceramide N-acetylgalactosaminyltransferase
* Glycosyltransferases > Glycan extension > Glycolipid
* Glycosyltransferase reactions [br08203.html] > N-Acetylgalactosaminyltransferase reactions

## Genes in model organisms
* Homo sapiens (human): B4GALNT1
* Mus musculus (house mouse): B4galnt1
* Rattus norvegicus (rat): B4galnt1
* Danio rerio (zebrafish): b4galnt1a, b4galnt1b

## Cross-references
* GO: 0003947
* CAZy: GT12

## References
* Hidari JK et al. beta 1-4N-acetylgalactosaminyltransferase can synthesize both asialoglycosphingolipid GM2 and glycosphingolipid GM2 in vitro and in vivo: isolation and characterization of a beta 1-4N-acetylgalactosaminyltransferase cDNA clone from rat ascites hepatoma cell line AH7974F. Biochem J 303 ( Pt 3):957-65 (1994) PMID:7980468
